Organism: Brucella abortus (strain 2308)

Sub-pathway: CTP from UDP
Step 2 of 2: CTP synthase, gene pyrG (BAB1_1157), UniProt Q2YPU8, EC 6.3.4.2
  UTP + L-glutamine + ATP + H2O = CTP + L-glutamate + ADP + phosphate + 2 H(+) [RHEA:26426]
  L-glutamine + H2O = L-glutamate + NH4(+) [RHEA:15889]
  UTP + NH4(+) + ATP = CTP + ADP + phosphate + 2 H(+) [RHEA:16597]
  Regulation: Allosterically activated by GTP, when glutamine is the substrate; GTP has no effect on the reaction when ammonia is the substrate. The allosteric effector GTP functions by stabilizing the protein conformation that binds the tetrahedral intermediate(s) formed during glutamine hydrolysis. Inhibited by the product CTP, via allosteric rather than competitive inhibition.
  Function: Catalyzes the ATP-dependent amination of UTP to CTP with either L-glutamine or ammonia as the source of nitrogen. Regulates intracellular CTP levels through interactions with the four ribonucleotide triphosphates.
  Evidence for the pathway: by sequence model

Pathway: CTP biosynthesis via de novo pathway (pyrimidine metabolism) in Brucella abortus (strain 2308).
